aflavinine biosynthetic gene cluster (FunBGCs FBGC00794)

Organism: Aspergillus flavus NRRL3357

Genes, in cluster order
- afB (AFLA_008725; KAF7622179.1; 244 aa, +): terpene cyclase AfB

References: PMID 26469304